# Acyl-coenzyme A synthetase ACSM1, mitochondrial (gene ACSM1, UniProt Q9BEA2, BMDBP00509)

Organism: Bos taurus
Type: enzyme
EC: 6.2.1.2, 6.2.1.25
General function: Lipid transport and metabolism
Specific function: Has medium-chain fatty acid:CoA ligase activity with broad substrate specificity (in vitro). Acts on acids from C(4) to C(11) and on the corresponding 3-hydroxy- and 2,3- or 3,4-unsaturated acids (in vitro). Functions as GTP-dependent lipoate-activating enzyme that generates the substrate for lipoyltransferase.

## Reactions
Dodecanoic acid + Adenosine triphosphate + Coenzyme A => Lauroyl-CoA + Adenosine monophosphate + Pyrophosphate

## Associated metabolites
Pyrophosphate; Magnesium; Lipoic acid